MNXR122684: reaction in the MetaNetX namespace

Reaction: Heliocide B2 (MNXM18314) + a reduced two electron carrier (MNXM36) = beta-myrcene (MNXM2022) + hemigossypolone-6-methyl ether (MNXM6286) + Acceptor (MNXM8975)
Not balanced or not checked.
Compounds:
- Heliocide B2 (MNXM18314; chebi:176063), C26H32O5, charge 0, SMILES COC1=C(C(C)C)C2=C(C(=O)C3CC(CCC=C(C)C)=CCC3(C)C2=O)C(C=O)=C1O
- a reduced two electron carrier (MNXM36; metacycM:Donor-H2), H4*, charge 0, SMILES [H][*]([H])([H])[H]
- beta-myrcene (MNXM2022; chebi:17221), C10H16, charge 0, SMILES C=CC(=C)CCC=C(C)C
- hemigossypolone-6-methyl ether (MNXM6286; metacycM:CPD-9750), C16H17O5, charge -1, SMILES COC1=C([O-])C(C=O)=C2C(=O)CC(C)C(=O)C2=C1C(C)C
- Acceptor (MNXM8975; keggC:C00028)

The same reaction in each source database:
- MetaCyc RXN-9182: hemigossypolone-6-methyl ether + beta-myrcene + an oxidized electron carrier => heliocide B2 + a reduced two electron carrier
- ModelSEED rxn48127: Myrcene + Acceptor + hemigossypolone-6-methyl ether = HB2 + Donor-H2
